# yxnA

Organism: Bacillus subtilis 168
Source: DBTBS 4.1

Genes
Genes Synonyms Direction Genome position Function COG ID
yxnA
+ 4108058..4109128 COG0300R

Operon evidence: Northern blotting (1.1 kb transcript); upstream and downstream gene are on the opposite strand
Reference: Yoshida K, et al. (2000)

Promoters

No Data

Terminator

Terminator sequence Absolute position Position from stop codon Free energy [kcal/mol] Downstream of
AAAAACCCATGCTGTTCCAGCGAACCATGGGTTTTTCAGCTGTTAA
     >>>>>>>>>>>>    <<<<<<<<<<
4109148..4109173
20..45
-12.3
yxnA
